# collagen type IV alpha-3-binding protein
KEGG ortholog K08283
Symbol: COL4A3BP

Diseases:
* Autosomal dominant mental retardation (H00773)

Functional classification:
* KEGG Orthology (KO) > Not Included in Pathway or Brite > Unclassified: signaling and cellular processes > Signaling proteins

Genes in model organisms:
* Homo sapiens (human): CERT1
* Mus musculus (house mouse): Cert1
* Drosophila melanogaster (fruit fly): cert
* Caenorhabditis elegans (nematode): F25H2.6
* Rattus norvegicus (rat): Cert1
* Danio rerio (zebrafish): cert1a

Cross-references:
* GO: 0097001 0035620 0070273

References:
* Raya A et al. Characterization of a novel type of serine/threonine kinase that specifically phosphorylates the human goodpasture antigen. J Biol Chem 274:12642-9 (1999) doi:10.1074/jbc.274.18.12642
